Pathway: L-rhamnose metabolism
Organism: Enterobacter sp. (strain 638)

Class: Carbohydrate metabolism

Member: L-rhamnose mutarotase, gene rhaM (Ent638_4075), UniProt A4WGA0, EC 5.1.3.32
  alpha-L-rhamnose = beta-L-rhamnose [RHEA:25584]
  Location: Cytoplasm
  Function: Involved in the anomeric conversion of L-rhamnose.
  Evidence for the pathway: by sequence model
